Curated chemical-gene interactions, Comparative Toxicogenomics Database
Organism: Rattus norvegicus

Interactions in context:
- [alpha-Tocopherol co-treated with the compound co-treated with gamma-Tocopherol co-treated with delta-tocopherol] affects the reaction [Estradiol affects the expression of CASP3 protein] (PMID 22389237)
- [alpha-Tocopherol co-treated with the compound co-treated with gamma-Tocopherol co-treated with delta-tocopherol] affects the reaction [Estradiol affects the expression of CYP1A1 mRNA] (PMID 22389237)
- [alpha-Tocopherol co-treated with the compound co-treated with gamma-Tocopherol co-treated with delta-tocopherol] affects the reaction [Estradiol affects the expression of ESR1 mRNA] (PMID 22389237)
- [alpha-Tocopherol co-treated with the compound co-treated with gamma-Tocopherol co-treated with delta-tocopherol] affects the reaction [Estradiol affects the expression of ESR1 protein] (PMID 22389237)
- [alpha-Tocopherol co-treated with the compound co-treated with gamma-Tocopherol co-treated with delta-tocopherol] affects the reaction [Estradiol affects the expression of ESR2 mRNA] (PMID 22389237)
- [alpha-Tocopherol co-treated with the compound co-treated with gamma-Tocopherol co-treated with delta-tocopherol] affects the reaction [Estradiol affects the expression of GCLM mRNA] (PMID 22389237)
- [alpha-Tocopherol co-treated with the compound co-treated with gamma-Tocopherol co-treated with delta-tocopherol] affects the reaction [Estradiol affects the expression of GSTM1 mRNA] (PMID 22389237)
- [alpha-Tocopherol co-treated with the compound co-treated with gamma-Tocopherol co-treated with delta-tocopherol] affects the reaction [Estradiol affects the expression of HMOX1 mRNA] (PMID 22389237)
- [alpha-Tocopherol co-treated with the compound co-treated with gamma-Tocopherol co-treated with delta-tocopherol] affects the reaction [Estradiol affects the expression of HMOX1 protein] (PMID 22389237)
- [alpha-Tocopherol co-treated with the compound co-treated with gamma-Tocopherol co-treated with delta-tocopherol] affects the reaction [Estradiol affects the expression of NFE2L2 protein] (PMID 22389237)
- [alpha-Tocopherol co-treated with the compound co-treated with gamma-Tocopherol co-treated with delta-tocopherol] affects the reaction [Estradiol affects the expression of NQO1 mRNA] (PMID 22389237)
- [alpha-Tocopherol co-treated with the compound co-treated with gamma-Tocopherol co-treated with delta-tocopherol] affects the reaction [Estradiol affects the expression of NQO1 protein] (PMID 22389237)
- [alpha-Tocopherol co-treated with the compound co-treated with gamma-Tocopherol co-treated with delta-tocopherol] affects the reaction [Estradiol affects the expression of PCNA protein] (PMID 22389237)
- [alpha-Tocopherol co-treated with the compound co-treated with gamma-Tocopherol co-treated with delta-tocopherol] affects the reaction [Estradiol affects the expression of PPARG mRNA] (PMID 22389237)
- [alpha-Tocopherol co-treated with the compound co-treated with gamma-Tocopherol co-treated with delta-tocopherol] affects the reaction [Estradiol affects the expression of PPARG protein] (PMID 22389237)
- [alpha-Tocopherol co-treated with the compound co-treated with gamma-Tocopherol co-treated with delta-tocopherol] affects the reaction [Estradiol affects the expression of PTGS2 protein] (PMID 22389237)
- [alpha-Tocopherol co-treated with the compound co-treated with gamma-Tocopherol co-treated with delta-tocopherol] affects the reaction [Estradiol affects the expression of UGT1A1 mRNA] (PMID 22389237)

Effects on cell and tissue processes:
- the compound results in increased autophagy, in Liver, Hepatocytes, Cell Line, Tumor (PMID 20307493)
- the compound inhibits the reaction [alpha-Tocopherol results in decreased cell population proliferation], in Aorta, Muscle, Smooth, Vascular, Cell Line (PMID 7726567)

Compound: beta-Tocopherol (MeSH D024503)
